iECABU_c1320: Arginine and Proline Metabolism
Organism: Escherichia coli ABU 83972
41 reactions and 39 genes.

1. Acetylornithine deacetylase (ACODA), EC 3.5.1.16, 3.5.1.14
   N2-Acetyl-L-ornithine + H2O → Acetate + Ornithine  (cytosol)
   Genes: argE [ECABU_c44680]

2. Ornithine carbamoyltransferase (OCBT), EC 2.1.3.3
   Carbamoyl phosphate + Ornithine ⇌ L-Citrulline + H+ + Phosphate  (cytosol)
   Genes: argI [ECABU_c48190]

3. Argininosuccinate synthase (ARGSS), EC 6.3.4.5
   L-Aspartate + ATP + L-Citrulline → AMP + N(omega)-(L-Arginino)succinate + H+ + Diphosphate  (cytosol)
   Genes: argG [ECABU_c35840]

4. Argininosuccinate lyase (ARGSL), EC 4.3.2.1
   N(omega)-(L-Arginino)succinate ⇌ L-Arginine + Fumarate  (cytosol)
   Genes: argH [ECABU_c44710]

5. Arginine succinyltransferase (AST), EC 2.3.1.109
   L-Arginine + Succinyl-CoA → CoA + H+ + N2-Succinyl-L-arginine  (cytosol)
   Genes: astA [ECABU_c20040]

6. Succinylarginine dihydrolase (SADH), EC 3.5.3.23
   2 H2O + 2 H+ + N2-Succinyl-L-arginine → CO2 + 2 Ammonium + N2-Succinyl-L-ornithine  (cytosol)
   Genes: astB [ECABU_c20020]

7. Succinylornithine transaminase (SOTA), EC 2.6.1.81
   2-Oxoglutarate + N2-Succinyl-L-ornithine → L-Glutamate + N2-Succinyl-L-glutamate 5-semialdehyde  (cytosol)
   Genes: astC [ECABU_c20050]

8. N-acetylglutamate synthase (ACGS), EC 2.3.1.1
   Acetyl-CoA + L-Glutamate → N-Acetyl-L-glutamate + CoA + H+  (cytosol)
   Genes: argA [ECABU_c31140]

9. Acetylglutamate kinase (ACGK), EC 2.7.2.8
   N-Acetyl-L-glutamate + ATP → N-Acetyl-L-glutamyl 5-phosphate + ADP  (cytosol)
   Genes: argB [ECABU_c44700]

10. N-acetyl-g-glutamyl-phosphate reductase (AGPR), EC 1.2.1.38
   N-Acetyl-L-glutamate 5-semialdehyde + NADP+ + Phosphate ⇌ N-Acetyl-L-glutamyl 5-phosphate + H+ + NADPH  (cytosol)
   Genes: argC [ECABU_c44690]

11. Acetylornithine transaminase (ACOTA), EC 2.6.1.11
   N2-Acetyl-L-ornithine + 2-Oxoglutarate ⇌ N-Acetyl-L-glutamate 5-semialdehyde + L-Glutamate  (cytosol)
   Genes: astC [ECABU_c20050] or argD [ECABU_c37830]

12. N-acetylornithine deacetylase (NACODA)
   N-Acetyl-L-glutamate 5-semialdehyde + H2O → Acetate + L-Glutamate 5-semialdehyde  (cytosol)
   Genes: argE [ECABU_c44680]

13. L-glutamate 5-semialdehyde dehydratase (spontaneous) (G5SADs)
   L-Glutamate 5-semialdehyde → 1-Pyrroline-5-carboxylate + H2O + H+  (cytosol)
   Genes: none (spontaneous)

14. 1-pyrroline-5-carboxylate dehydrogenase (P5CD), EC 1.5.1.12, 1.2.1.88
   1-Pyrroline-5-carboxylate + 2 H2O + NAD+ → L-Glutamate + H+ + NADH  (cytosol)
   Genes: putA [ECABU_c10410]

15. Glutamate 5-kinase (GLU5K), EC 2.7.2.11
   ATP + L-Glutamate → ADP + L-Glutamate 5-phosphate  (cytosol)
   Genes: proB [ECABU_c03430]

16. Glutamate-5-semialdehyde dehydrogenase (G5SD), EC 1.2.1.41
   L-Glutamate 5-phosphate + H+ + NADPH → L-Glutamate 5-semialdehyde + NADP+ + Phosphate  (cytosol)
   Genes: proA [ECABU_c03440]

17. 2-keto-4-methylthiobutyrate transamination (UNK3), EC 2.6.1.57, 2.6.1.5
   2-keto-4-methylthiobutyrate + L-Glutamate → 2-Oxoglutarate + L-Methionine  (cytosol)
   Genes: tyrB [ECABU_c45850]

18. 4-aminobutyrate transaminase (ABTA), EC 2.6.1.19
   4-Aminobutanoate + 2-Oxoglutarate → L-Glutamate + Succinic semialdehyde  (cytosol)
   Genes: gabT [ECABU_c29250]

19. Gamma-hydroxybutyrate dehydrogenase (NADH) (GHBDHx), EC 1.1.1.61
   H+ + NADH + Succinic semialdehyde ⇌ Gamma-hydroxybutyrate + NAD+  (cytosol)
   Genes: ECABU_c43810

20. Succinate-semialdehyde dehydrogenase (NAD) (SSALx), EC 1.2.1.16, 1.2.1.24
   H2O + NAD+ + Succinic semialdehyde → 2 H+ + NADH + Succinate  (cytosol)
   Genes: yneI [ECABU_c17520]

21. Succinate-semialdehyde dehydrogenase (NADP) (SSALy), EC 1.2.1.79, 1.2.1.16
   H2O + NADP+ + Succinic semialdehyde → 2 H+ + NADPH + Succinate  (cytosol)
   Genes: gabD [ECABU_c29240] or yneI [ECABU_c17520]

22. Putrescine Transaminase (PTRCTA), EC 2.6.1.29, 2.6.1.82
   2-Oxoglutarate + Putrescine → 4-Aminobutanal + L-Glutamate  (cytosol)
   Genes: ygjG [ECABU_c34930]

23. Aminobutyraldehyde dehydrogenase (ABUTD), EC 1.2.1.19, 1.2.1.3, 1.2.1.-
   4-Aminobutanal + H2O + NAD+ → 4-Aminobutanoate + 2 H+ + NADH  (cytosol)
   Genes: ydcW [ECABU_c16740]

24. Pyrroline-5-carboxylate reductase (P5CR), EC 1.5.1.2
   1-Pyrroline-5-carboxylate + 2 H+ + NADPH → NADP+ + L-Proline  (cytosol)
   Genes: proC [ECABU_c04640]

25. Proline dehydrogenase (PROD2), EC 1.5.-.-, 1.5.99.8
   FAD + L-Proline → 1-Pyrroline-5-carboxylate + FADH2 + H+  (cytosol)
   Genes: putA [ECABU_c10410]

26. Succinylglutamic semialdehyde dehydrogenase (SGSAD), EC 1.2.1.71
   H2O + NAD+ + N2-Succinyl-L-glutamate 5-semialdehyde → 2 H+ + NADH + N2-Succinyl-L-glutamate  (cytosol)
   Genes: astD [ECABU_c20030]

27. Succinylglutamate desuccinylase (SGDS), EC 3.5.1.96
   H2O + N2-Succinyl-L-glutamate → L-Glutamate + Succinate  (cytosol)
   Genes: astE [ECABU_c20010]

28. Arginine decarboxylase (ARGDC), EC 4.1.1.19
   L-Arginine + H+ → Agmatine + CO2  (cytosol)
   Genes: adiA [ECABU_c46700]

29. Agmatinase (AGMT), EC 3.5.3.11
   Agmatine + H2O → Putrescine + Urea  (cytosol)
   Genes: speB [ECABU_c32230]

30. Spermidine synthase (SPMS), EC 2.5.1.16
   S-Adenosylmethioninamine + Putrescine → 5-Methylthioadenosine + H+ + Spermidine  (cytosol)
   Genes: speE [ECABU_c01340]

31. Methylthioadenosine nucleosidase (MTAN), EC 3.2.2.9, 3.2.2.16
   5-Methylthioadenosine + H2O → 5-Methylthio-D-ribose + Adenine  (cytosol)
   Genes: pfs [ECABU_c01730]

32. Glutathionylspermidine synthetase (GSPMDS), EC 6.3.1.8, 6.3.1.9
   ATP + Reduced glutathione + Spermidine → ADP + Glutathionylspermidine + H+ + Phosphate  (cytosol)
   Genes: gss [ECABU_c33940]

33. Glutathionylspermidine amidase (GSPMDA), EC 3.5.1.-, 3.5.1.78
   Glutathionylspermidine + H2O → Reduced glutathione + Spermidine  (cytosol)
   Genes: gss [ECABU_c33940]

34. Spermidine acetyltransferase (SPMDAT1), EC 2.3.1.57
   Acetyl-CoA + Spermidine → N1-Acetylspermidine + CoA + H+  (cytosol)
   Genes: speG [ECABU_c17800]

35. Spermidine acetyltransferase (N8) (SPMDAT2), EC 2.6.1.29, 2.3.1.57
   Acetyl-CoA + Spermidine → CoA + H+ + N8-Acetylspermidine  (cytosol)
   Genes: speG [ECABU_c17800]

36. Ornithine Decarboxylase (ORNDC), EC 4.1.1.17
   H+ + Ornithine → CO2 + Putrescine  (cytosol)
   Genes: speC [ECABU_c32530]

37. Adenosylmethionine decarboxylase (ADMDC), EC 4.1.1.50
   S-Adenosyl-L-methionine + H+ → S-Adenosylmethioninamine + CO2  (cytosol)
   Genes: speD [ECABU_c01330]

38. Aminopropylcadaverine synthase (APCS), EC 2.5.1.16
   1,5-Diaminopentane + S-Adenosylmethioninamine → 5-Methylthioadenosine + H+ + N-3-aminopropyl-1,5-diaminopentane  (cytosol)
   Genes: speE [ECABU_c01340]

39. Aminopeptidase (pro-gly) (AMPTASEPG)
   H2O + L-Prolinylglycine → Glycine + L-Proline  (cytosol)
   Genes: pepA [ECABU_c48250] or pepD [ECABU_c03370] or pepB [ECABU_c28290] or pepN [ECABU_c09710]

40. Arginine decarboxylase (ARGDCpp), EC 4.1.1.19
   L-Arginine + H+ → Agmatine + CO2  (periplasm)
   Genes: speA [ECABU_c32250]

41. Carbamoyl-phosphate synthase (glutamine-hydrolysing) (CBPS), EC 6.3.5.5
   2 ATP + L-Glutamine + H2O + Bicarbonate → 2 ADP + Carbamoyl phosphate + L-Glutamate + 2 H+ + Phosphate  (cytosol)
   Genes: carA [ECABU_c00360] and carB [ECABU_c00370]